Reaction: Tryptophanyl-Glycyl-Phenylalanine [side 1] = Tryptophanyl-Glycyl-Phenylalanine [side 2]
Mass and charge balanced. Transport between compartments.
Compounds:
- Tryptophanyl-Glycyl-Phenylalanine (MNXM744935; biggM:trpglyphe), C22H24N4O4, charge 0, SMILES N[C@H](CC1=CNC2=C1C=CC=C2)C(=O)NCC(=O)N[C@H](CC1=CC=CC=C1)C(=O)O

The same reaction in each source database:
- BiGG: Tryptophanyl-Glycyl-Phenylalanine [model boundary] = Tryptophanyl-Glycyl-Phenylalanine [extracellular]

Names: Exchange of TrpGlyPhe

Source identifiers: BiGG EX_trpglyphe_e
MetaNetX MNXR157174
